MNXR199615: reaction in the MetaNetX namespace

Reaction: (2E)-2-butenoate + H(+) + CoA = (2E)-butenoyl-CoA + H2O
Mass and charge balanced.
Compounds:
- (2E)-2-butenoate (MNXM1107967; chebi:35899), C4H5O2, charge -1, SMILES C/C=C/C(=O)[O-]
- H(+) (MNXM1; mnx:PROTON), H, charge 1, SMILES [H+]
- CoA (MNXM727276; chebi:57287), C21H32N7O16P3S, charge -4, SMILES CC(C)(COP(=O)([O-])OP(=O)([O-])OC[C@H]1O[C@@H](N2C=NC3=C2N=CN=C3N)[C@H](O)[C@@H]1OP(=O)([O-])[O-])[C@@H](O)C(=O)NCCC(=O)NCCS
- (2E)-butenoyl-CoA (MNXM1363936; chebi:57332), C25H36N7O17P3S, charge -4, SMILES C/C=C/C(=O)SCCNC(=O)CCNC(=O)[C@H](O)C(C)(C)COP(=O)([O-])OP(=O)([O-])OC[C@H]1O[C@@H](N2C=NC3=C2N=CN=C3N)[C@H](O)[C@@H]1OP(=O)([O-])[O-]
- H2O (WATER; mnx:WATER), H2O, charge 0, SMILES [H]O[H]
EC numbers: 3.1.2

The same reaction in each source database:
- MetaCyc RXN-22880: crotonyl-CoA + H2O => crotonate + coenzyme A + H+
